Organism: Syntrophotalea carbinolica (strain DSM 2380 / NBRC 103641 / GraBd1) (Pelobacter carbinolicus)

Member: Glycerol-3-phosphate dehydrogenase [NAD(P)+], gene gpsA (Pcar_0007), UniProt Q3A8M2, EC 1.1.1.94
  dihydroxyacetone phosphate + NADH + H(+) => sn-glycerol 3-phosphate + NAD(+) [RHEA:11092]
  dihydroxyacetone phosphate + NADPH + H(+) => sn-glycerol 3-phosphate + NADP(+) [RHEA:11096]
  Location: Cytoplasm
  Function: Catalyzes the reduction of the glycolytic intermediate dihydroxyacetone phosphate (DHAP) to sn-glycerol 3-phosphate (G3P), the key precursor for phospholipid synthesis.
  Evidence for the pathway: by sequence model

Pathway: glycerophospholipid metabolism (membrane lipid metabolism) in Syntrophotalea carbinolica (strain DSM 2380 / NBRC 103641 / GraBd1) (Pelobacter carbinolicus).
